MNXR187164: reaction in the MetaNetX namespace

Reaction: an N-acetyl-D-glucosamine-(anhydrous)-N-acetylmuramoyl-tetrapeptide + H2O = an N-acetyl-D-glucosamine-N-acetylmuramoyl-tetrapeptide
Not balanced or not checked.
Compounds:
- an N-acetyl-D-glucosamine-(anhydrous)-N-acetylmuramoyl-tetrapeptide (MNXM739016; metacycM:CPD0-2292), C36H57N7O18*, charge -1, SMILES [*]C([NH3+])CCC[C@H](NC(=O)CC[C@@H](NC(=O)[C@H](C)NC(=O)[C@@H](C)O[C@H]1[C@H](O[C@@H]2O[C@H](CO)[C@@H](O)[C@H](O)[C@H]2NC(C)=O)C2COC(O2)[C@@H]1NC(C)=O)C(=O)[O-])C(=O)N[C@H](C)C(=O)[O-]
- H2O (WATER; mnx:WATER), H2O, charge 0, SMILES [H]O[H]
- an N-acetyl-D-glucosamine-N-acetylmuramoyl-tetrapeptide (MNXM743896; metacycM:GlcNAc-MurNAc-tetrapeptide), C36H59N7O19*, charge -1, SMILES [*]C([NH3+])CCC[C@H](NC(=O)CC[C@@H](NC(=O)[C@H](C)NC(=O)[C@@H](C)O[C@@H]1[C@@H](NC(C)=O)[C@@H](O)O[C@H](CO)[C@H]1O[C@@H]1O[C@H](CO)[C@@H](O)[C@H](O)[C@H]1NC(C)=O)C(=O)[O-])C(=O)N[C@H](C)C(=O)[O-]

The same reaction in each source database:
- MetaCyc RXN-19018: an N-acetyl-D-glucosamine-N-acetylmuramoyl-tetrapeptide = an N-acetyl-D-glucosamine-(anhydrous)-N-acetylmuramoyl-tetrapeptide + H2O
- ModelSEED rxn46932: GlcNAc-MurNAc-tetrapeptide = H2O + N-Acetyl-D-glucosamine(anhydrous)N-Acetylmuramyl-tetrapeptide
